Pathway figure: TGF-Beta as a Master Regulator of Diabetic Nephropathy
Paper: TGF-Beta as a Master Regulator of Diabetic Nephropathy. Li Wang, et al. Int J Mol Sci. 2021 Aug;22(15):7881. PMC8345981, F1
Text mining of the figure suggests these Homo sapiens genes: SMAD7, COL1A2, SMAD4, SMAD3, SMAD2, TGFBR1, COL4A1, COL4A2

Caption: The regulatory role of TGF-β signal in DN. TGF-β ligands (TGF-β1/2/3) transduce the transmembrane signal through binding to TGFBR2 and TGFBR1, resulting in the phosphorylation of downstream Smad2/3. Phosphorylated Smad2/3 form the complexes with Smad4 and translocate into the nucleus to regulate the transcription of target genes. Smad2/3 can also be activated by signal crosstalk with ERK/p38 MAPK pathway. Smad7, an inhibitory Smad, acts to inhibit Smad2/3 phosphorylation by targeting TGFBR1. In addition, Smad7 also induces IκBα, an NK-κB inhibitor, to suppress NF-κB signaling. TGF-β also induces many Smad3-dependent miRNAs/lnRNAs to regulate DN, among which miR-21, miR-192, miR-377, Erbb4-IR, and lncRNA9884 are upregulated and pathogenic. However, miR-29a/b, miR-200a, let-7b, and lnc-TSI are downregulated and renoprotective. The TGF-β signal-targeted inhibitors or agonists, whose efficacy for DN treatment has been validated in animal studies, are also labeled in the illustration. The line with an arrow end means positive regulation, while that with the blunt end means negative regulation or inhibition.
